Reaction: alpha-D-glucose 6-phosphate + keto-D-fructose = turanose 6'-phosphate + H2O
Mass and charge balanced.
Compounds:
- alpha-D-glucose 6-phosphate (MNXM1105855; chebi:58225), C6H11O9P, charge -2, SMILES O=P([O-])([O-])OC[C@H]1O[C@H](O)[C@H](O)[C@@H](O)[C@@H]1O
- keto-D-fructose (MNXM1363863; chebi:48095), C6H12O6, charge 0, SMILES O=C(CO)[C@@H](O)[C@H](O)[C@H](O)CO
- turanose 6'-phosphate (MNXM730186; metacycM:CPD-15349), C12H21O14P, charge -2, SMILES O=P([O-])([O-])OC[C@H]1O[C@H](O[C@H]2[C@H](O)[C@H](O)CO[C@]2(O)CO)[C@H](O)[C@@H](O)[C@@H]1O
- H2O (WATER; mnx:WATER), H2O, charge 0, SMILES [H]O[H]

The same reaction in each source database:
- SABIO-RK: H2O + Turanose 6'-phosphate = alpha-D-Glucose 6-phosphate + D-Fructose

Names: maltose-6'-phosphate glucosidase
EC numbers: 3.2.1.122 (maltose-6'-phosphate glucosidase)
Source identifiers: SABIO-RK 13158
MetaNetX MNXR131798
